CYP1B1 (Homo sapiens): relations recorded in Recon X
These relations were computed from reaction records, so a cited paper may support only one of the underlying steps.

CYP1B1 catalyses a step that follows the step catalysed by ACSL1 [PMID 9694844, 9784915]; ACSL3 [PMID 9694844, 9784915]; ACSL4 [PMID 9694844, 9784915]; ACSL5 [PMID 9694844, 9784915]; ASMT [PMID 8397829, 15616152, 20688166]; EPHX1; HSD17B2 [PMID 1449532, 8099587, 8910454, 9380738, 10910964, 11074351 and 11 more]; HSD17B7 [PMID 1449532, 8910454, 9380738, 10910964, 11074351, 12732193 and 11 more]; SLC27A2 [PMID 9694844, 9784915]; STS [PMID 2668275, 6957717, 10337002, 12038704].
CYP1B1 catalyses a step that precedes the step catalysed by ACSL1 [PMID 9694844, 9784915]; ACSL3 [PMID 9694844, 9784915]; ACSL4 [PMID 9694844, 9784915]; ACSL5 [PMID 9694844, 9784915]; EPHX1; SLC27A2 [PMID 9694844, 9784915].
CYP1B1 controls consumption of 17beta-estradiol [PMID 1449532, 8910454, 9380738, 9463332, 10227395, 10910964 and 15 more]; arachidonate [PMID 7625847, 8631948, 8651708, 9435160, 9618440, 9866708 and 4 more]; benzo[a]pyrene [PMID 15958554, 19879933, 19919601, 32159784, 32553695]; dibenzo[a,l]pyrene [PMID 21527924]; estrone [PMID 10337002, 12038704, 15763594, 16207128, 28985473]; melatonin [PMID 15616152].
CYP1B1 controls production of 11,12-EET [PMID 8651708]; 14,15-EET [PMID 7625847, 8631948, 8651708, 9866708, 15258110]; 16alpha-hydroxyestrone [PMID 10337002, 12038704]; 2-hydroxy-17beta-estradiol [PMID 9380738]; 5,6-EET [PMID 8631948, 8651708, 15258110]; 6-hydroxymelatonin [PMID 15616152]; 8,9-EET [PMID 7625847, 8631948, 8651708, 9866708, 15258110]; FAD [PMID 8651708].